Participants:
- a sphingoid base [sphingoid base(1+)]: CHEBI:84410; formula C3H9NO2R, charge 1; SMILES *[C@@H](O)[C@@H]([NH3+])CO
- tetracosanoyl-CoA [tetracosanoyl-CoA(4−)]: CHEBI:65052; formula C45H78N7O17P3S, charge -4; SMILES CCCCCCCCCCCCCCCCCCCCCCCC(=O)SCCNC(=O)CCNC(=O)[C@H](O)C(C)(C)COP(=O)([O-])OP(=O)([O-])OC[C@H]1O[C@@H](n2cnc3c(N)ncnc32)[C@H](O)[C@@H]1OP(=O)([O-])[O-]
- an N-tetracosanoyl-sphingoid base [N-tetracosanoyl-sphingoid base]: CHEBI:157596; formula C27H54NO3R, charge 0; SMILES *[C@@H](O)[C@H](CO)NC(=O)CCCCCCCCCCCCCCCCCCCCCCC
- CoA [coenzyme A(4−)]: CHEBI:57287; formula C21H32N7O16P3S, charge -4; SMILES CC(C)(COP(=O)([O-])OP(=O)([O-])OC[C@H]1O[C@@H](n2cnc3c(N)ncnc32)[C@H](O)[C@@H]1OP(=O)([O-])[O-])[C@@H](O)C(=O)NCCC(=O)NCCS
- H(+) [hydron]: CHEBI:15378; formula H, charge 1; SMILES [H+]
Reaction SMILES (left to right): *[C@@H](O)[C@@H]([NH3+])CO.CCCCCCCCCCCCCCCCCCCCCCCC(=O)SCCNC(=O)CCNC(=O)[C@H](O)C(C)(C)COP(=O)([O-])OP(=O)([O-])OC[C@H]1O[C@@H](N2C=NC3=C2N=CN=C3N)[C@H](O)[C@@H]1OP(=O)([O-])[O-]>>*[C@@H](O)[C@H](CO)NC(=O)CCCCCCCCCCCCCCCCCCCCCCC.CC(C)(COP(=O)([O-])OP(=O)([O-])OC[C@H]1O[C@@H](N2C=NC3=C2N=CN=C3N)[C@H](O)[C@@H]1OP(=O)([O-])[O-])[C@@H](O)C(=O)NCCC(=O)NCCS.[H+]
Status: approved, chemically balanced.

Enzymes curated in Swiss-Prot (1 proteins, 1 organisms):
- Arabidopsis thaliana (Mouse-ear cress): LOH3, Ceramide synthase 1 LOH3 (Q6NQI8; physiological direction left-to-right; experimental; PMID:21666002, PMID:21883234, PMID:26635357)

Literature: PMID:26635357

These participants make up RHEA:65632: a sphingoid base + tetracosanoyl-CoA = an N-tetracosanoyl-sphingoid base + CoA + H(+)
Specific form of: a very long-chain fatty acyl-CoA + a sphingoid base = an N-(very-long-chain fatty acyl)-sphingoid base + CoA + H(+) (RHEA:61480)
General form of 6 reaction(s):
- tetracosanoyl-CoA + (4R)-hydroxysphinganine = N-tetracosanoyl-(4R)-hydroxysphinganine + CoA + H(+) (RHEA:33595)
- tetracosanoyl-CoA + sphing-4-enine = N-tetracosanoyl-sphing-4-enine + CoA + H(+) (RHEA:37115)
- sphinga-(4E,8Z)-dienine + tetracosanoyl-CoA = N-tetracosanoylsphinga-(4E,8Z)-dienine + CoA + H(+) (RHEA:65628)
- sphinga-(4E,8E)-dienine + tetracosanoyl-CoA = N-tetracosanoylsphinga-(4E,8E)-dienine + CoA + H(+) (RHEA:65636)
- (4R)-hydroxysphing-(8Z)-enine + tetracosanoyl-CoA = N-tetracosanoyl-(4R)-hydroxysphing-(8Z)-enine + CoA + H(+) (RHEA:65640)
- (4R)-hydroxysphing-(8E)-enine + tetracosanoyl-CoA = N-tetracosanoyl-(4R)-hydroxysphing-(8E)-enine + CoA + H(+) (RHEA:65644)
